Receptor: Nrp1+Plxna4
Organism: Mus musculus

Ligands in cell-cell communication lists:
Sema3a (Semaphorin-3A): listed by CellChatDB v2, LIANA mouse consensus; SEMA3 signalling; secreted signaling; PMID 27533782
Sema3b (Semaphorin-3B): listed by CellChatDB v2, LIANA mouse consensus; SEMA3 signalling; secreted signaling; PMID 27533782
Sema3c (Semaphorin-3C): listed by CellChatDB v2, LIANA mouse consensus; SEMA3 signalling; secreted signaling; PMID 27533782
Sema3d (Semaphorin-3D): listed by CellChatDB v2, LIANA mouse consensus; SEMA3 signalling; secreted signaling; PMID 27533782
Sema4a (Semaphorin-4A): listed by CellChatDB v2, LIANA mouse consensus; SEMA4 signalling; cell-cell contact; PMID 27533782